MNXR182806: TrnRxn_cpd30694

Reaction: L-Glutamic acid monopotassium salt monohydrate [side 1] = L-Glutamic acid monopotassium salt monohydrate [side 2]
Mass and charge balanced. Transport between compartments.
Compounds:
- L-Glutamic acid monopotassium salt monohydrate (MNXM527757; seedM:cpd30694)

The same reaction in each source database:
- ModelSEED rxn39203 (TrnRxn_cpd30694): L-Glutamic acid monopotassium salt monohydrate [inside] = L-Glutamic acid monopotassium salt monohydrate [outside]
